A KEGG ortholog group

Pathways
* Natural killer cell mediated cytotoxicity (map04650)

Functional classification
* KEGG Orthology (KO) > Brite Hierarchies > Protein families: signaling and cellular processes > Lectins
* Lectins > C-Type lectins > Gropu 5: NK-cell receptors

The ortholog described above: killer cell lectin-like receptor subfamily A member 1
KEGG ortholog K24207
Symbol: KLRA1, Ly49A

Genes in model organisms
* Mus musculus (house mouse): Klra1

References
* Mehta IK et al. Ly49A allelic variation and MHC class I specificity. Immunogenetics 53:572-83 (2001) doi:10.1007/s002510100355
